Pathway: pectin degradation
Organism: Lachnoclostridium phytofermentans (strain ATCC 700394 / DSM 18823 / ISDg) (Clostridium phytofermentans)

Class: Glycan metabolism

Sub-pathway: 2-dehydro-3-deoxy-D-gluconate from pectin
Step 4 of 5: 4-deoxy-L-threo-5-hexosulose-uronate ketol-isomerase, gene kduI (Cphy_2738), UniProt A9KNI2, EC 5.3.1.17
  5-dehydro-4-deoxy-D-glucuronate = 3-deoxy-D-glycero-2,5-hexodiulosonate [RHEA:23896]
  Cofactors: Zn(2+)
  Function: Catalyzes the isomerization of 5-dehydro-4-deoxy-D-glucuronate to 3-deoxy-D-glycero-2,5-hexodiulosonate.
  Evidence for the pathway: by sequence model
